Protoporphyrin-IX biosynthesis in Shigella boydii serotype 4 (strain Sb227)

Class: Porphyrin-containing compound metabolism

Sub-pathway: 5-aminolevulinate from L-glutamyl-tRNA(Glu)
Step 1 of 2: Glutamyl-tRNA reductase, gene hemA (SBO_1857), UniProt Q31ZQ3, EC 1.2.1.70
  (S)-4-amino-5-oxopentanoate + tRNA(Glu) + NADP(+) = L-glutamyl-tRNA(Glu) + NADPH + H(+) [RHEA:12344]
  Evidence for the pathway: by sequence model
Step 2 of 2: Glutamate-1-semialdehyde 2,1-aminomutase, gene hemL (SBO_0143), UniProt Q325Y5, EC 5.4.3.8
  (S)-4-amino-5-oxopentanoate = 5-aminolevulinate [RHEA:14265]
  Cofactors: pyridoxal 5'-phosphate
  Location: Cytoplasm
  Evidence for the pathway: by sequence model

Sub-pathway: coproporphyrinogen-III from 5-aminolevulinate
Step 4 of 4: Uroporphyrinogen decarboxylase, gene hemE (SBO_4018), UniProt Q31U00, EC 4.1.1.37
  uroporphyrinogen III + 4 H(+) = coproporphyrinogen III + 4 CO2 [RHEA:19865]
  Location: Cytoplasm
  Evidence for the pathway: by sequence model

Sub-pathway: protoporphyrinogen-IX from coproporphyrinogen-III (O2 route)
Step 1 of 1: Oxygen-dependent coproporphyrinogen-III oxidase, gene hemF (SBO_2461), UniProt Q31Y44, EC 1.3.3.3
  coproporphyrinogen III + O2 + 2 H(+) = protoporphyrinogen IX + 2 CO2 + 2 H2O [RHEA:18257]
  Cofactors: a divalent metal cation
  Location: Cytoplasm
  Evidence for the pathway: by sequence model
